Ortholog: lipoyltransferase 1
KEGG ortholog K10105
Symbol: LIPT1

[Reactions catalysed]
* Lipoyl-AMP + [Lipoyl-carrier protein]-L-lysine <=> Protein N6-(lipoyl)lysine + AMP (R07771)
* Octanoyl-[acp] + Lipoyl-carrier protein E2 <=> [Lipoyl-carrier protein E2]-N6-octanoyl-L-lysine + Acyl-carrier protein (R12427)
* Dihydrolipoylprotein + Lipoyl-carrier protein E2 <=> Glycine cleavage system H + Enzyme N6-(dihydrolipoyl)lysine (R12432)
* Lipoyl-AMP + Lipoyl-carrier protein E2 <=> Enzyme N6-(lipoyl)lysine + AMP (R12450)

[Pathways]
* Lipoic acid metabolism (map00785)
* Metabolic pathways (map01100)
* Biosynthesis of cofactors (map01240)

[Modules]
* Lipoic acid biosynthesis, animals and bacteria, octanoyl-ACP => dihydrolipoyl-H => dihydrolipoyl-E2 (M00883)

[Diseases]
* Lipoyltransferase 1 deficiency (H02643)

[Genes in model organisms]
* Homo sapiens (human): LIPT1
* Mus musculus (house mouse): Lipt1
* Drosophila melanogaster (fruit fly): Lipt1
* Caenorhabditis elegans (nematode): lipt-1
* Rattus norvegicus (rat): Lipt1
* Danio rerio (zebrafish): lipt1

[Cross-references]
* GO: 0017118

[References]
* Fujiwara K et al. Molecular cloning, structural characterization and chromosomal localization of human lipoyltransferase gene. Eur J Biochem 260:761-7 (1999) doi:10.1046/j.1432-1327.1999.00204.x
* Cao X et al. Protein moonlighting elucidates the essential human pathway catalyzing lipoic acid assembly on its cognate enzymes. Proc Natl Acad Sci U S A 115:E7063-E7072 (2018) doi:10.1073/pnas.1805862115
